Organism: Homo sapiens

Ligands in cell-cell communication lists:
- F2 (Prothrombin): listed by Baccin 2019 (via LIANA), CellChatDB (via LIANA), CellChatDB v2, CellPhoneDB v5, CellTalkDB, Cellinker (via LIANA), ConnectomeDB2025, EMBRACE (via LIANA), HPMR (via LIANA), LIANA consensus, LRdb, NicheNet v1, NicheNet v2, OmniPath ligrecextra, Pavlicev 2017, Qiao 2014, Ramilowski 2015, connectomeDB2020, iTALK; PARs signalling; secreted signaling; KEGG: hsa04080; Adhesion by Prothrombin; ligand-receptor; secreted ligand; literature supported; stimulation; PMID 12732212, 22318735
- CTSG (Cathepsin G): listed by CellChatDB (via LIANA), CellChatDB v2, CellPhoneDB v5, OmniPath ligrecextra, Pavlicev 2017; PARs signalling; secreted signaling; KEGG: hsa04080; Signaling by Cathepsin; ligand-receptor; stimulation
- PRSS1 (Serine protease 1): listed by CellChatDB (via LIANA), CellChatDB v2, LIANA consensus, NicheNet v2, OmniPath ligrecextra; PARs signalling; secreted signaling; KEGG: hsa04080; stimulation
- PRSS2 (Trypsin-2): listed by CellChatDB (via LIANA), CellChatDB v2, LIANA consensus, NicheNet v2, OmniPath ligrecextra; PARs signalling; secreted signaling; KEGG: hsa04080; stimulation
- PRSS3 (Trypsin-3): listed by CellChatDB (via LIANA), CellChatDB v2, LIANA consensus, NicheNet v2, OmniPath ligrecextra; PARs signalling; secreted signaling; KEGG: hsa04080; stimulation
- GZMA (Granzyme A): listed by CellChatDB (via LIANA), CellChatDB v2, LIANA consensus, OmniPath ligrecextra; PARs signalling; secreted signaling; KEGG: hsa04080; stimulation
- PLG (Plasminogen): listed by CellChatDB (via LIANA), CellChatDB v2, LIANA consensus, OmniPath ligrecextra; PARs signalling; secreted signaling; KEGG: hsa04080; stimulation
- AGT (Angiotensinogen): listed by NicheNet v1; predicted
- ANXA1 (Annexin A1): listed by NicheNet v1; predicted
- APP (Amyloid-beta precursor protein): listed by NicheNet v1; predicted
- AVP (Vasopressin-neurophysin 2-copeptin): listed by NicheNet v1; predicted
- C4A (Complement C4-A): listed by ConnectomeDB2025; PMID 28973891
- CCK (Cholecystokinin): listed by NicheNet v1; predicted
- Calcium: listed by MetaLinksDB; metabolite binding; score 900
- EDN1 (Endothelin-1): listed by NicheNet v1; predicted
- EDN2 (Endothelin-2): listed by NicheNet v1; predicted
- EDN3 (Endothelin-3): listed by NicheNet v1; predicted
- GAST (Gastrin): listed by NicheNet v1; predicted
- GCG (Pro-glucagon): listed by NicheNet v1; predicted
- GHRL (Appetite-regulating hormone): listed by NicheNet v1; predicted
- GNRH1 (Progonadoliberin-1): listed by NicheNet v1; predicted
- GRP (Gastrin-releasing peptide): listed by NicheNet v1; predicted
- Guanosine diphosphate: listed by MetaLinksDB; metabolite binding; score 900; metabolite activation
- Guanosine triphosphate: listed by MetaLinksDB; metabolite binding; score 900; metabolite activation
- HCRT (Hypocretin neuropeptide precursor): listed by NicheNet v1; predicted
- KISS1 (Metastasis-suppressor KiSS-1): listed by NicheNet v1; predicted
- KNG1 (Kininogen-1): listed by NicheNet v1; predicted
- NMB (Neuromedin-B): listed by NicheNet v1; predicted
- NMS (Neuromedin-S): listed by NicheNet v1; predicted
- NMU (Neuromedin-U): listed by NicheNet v1; predicted
- NPFF (Pro-FMRFamide-related neuropeptide FF): listed by NicheNet v1; predicted
- NPS (Neuropeptide S): listed by NicheNet v1; predicted
- NTS (Neurotensin/neuromedin N): listed by NicheNet v1; predicted
- OXT (Oxytocin-neurophysin 1 proprotein): listed by NicheNet v1; predicted
- PMCH (Pro-MCH): listed by NicheNet v1; predicted
- PROK1 (Prokineticin-1): listed by NicheNet v1; predicted
- PROK2 (Prokineticin-2): listed by NicheNet v1; predicted
- QRFP (Orexigenic neuropeptide QRFP): listed by NicheNet v1; predicted
- SAA1 (Serum amyloid A-1 protein): listed by NicheNet v1; predicted
- TAC1 (Protachykinin-1): listed by NicheNet v1; predicted
- TAC3 (Tachykinin-3): listed by NicheNet v1; predicted
- TRH (Pro-thyrotropin-releasing hormone): listed by NicheNet v1; predicted
- UTS2 (Urotensin-2): listed by NicheNet v1; predicted
- UTS2B (Urotensin-2B): listed by NicheNet v1; predicted
- XCL1 (Lymphotactin): listed by NicheNet v1; predicted
- XCL2 (Cytokine SCM-1 beta): listed by NicheNet v1; predicted

Receptor: F2RL3
Protein name: Proteinase-activated receptor 4